Interactions in the Tumor Microenvironment (TME) Affecting Lung Cancer Progression
Targeting the PI3K/AKT/mTOR pathway in lung cancer: mechanisms and therapeutic targeting. Min Qiang, et al. Front Pharmacol. 2025;16(NA). PMC11877449, F3

Interactions in the Tumor Microenvironment (TME) Affecting Lung Cancer Progression. This figure illustrates the interactions within the tumor microenvironment (TME) that contribute to lung cancer progression. Various components, including stromal cells, tumor-associated macrophages (TAM M2), pro-tumorigenic macrophages (PAM), regulatory T cells (Treg), dendritic cells (DC), natural killer (NK) cells, and myeloid-derived suppressor cells (MDSC), play significant roles in modulating immune responses and tumor growth. Stromal cells provide structural support and secrete growth factors that promote tumor proliferation. TAM M2 cells release VEGFA, stimulating angiogenesis and increasing blood supply to the tumor. Pro-tumorigenic macrophages (PAM) also interact with immune cells, promoting an inflammatory environment that favors tumor survival. Regulatory T cells (Treg) produce IL-10, which suppresses the activity of effector T cells and other immune cells, facilitating tumor immune evasion. The mTOR pathways (mTOR1 and mTOR2) regulate Treg function and T cell differentiation, contributing to an immunosuppressive environment that supports tumor growth. Myeloid-derived suppressor cells (MDSC) and dendritic cells (DC) secrete immunosuppressive cytokines such as IL-6 and TGF-β, which inhibit the anti-tumor activity of NK cells and T cells. miR-26a-5p further modulates these pathways, enhancing immune suppression. These complex interactions within the TME collectively create an environment that promotes immune escape, angiogenesis, and tumor progression

Automatic matches of the figure's words to Homo sapiens gene names (unchecked): TAM, VEGFA, PAM
